Hexaprenyldihydroxybenzoate methyltransferase, mitochondrial (gene COQ3, UniProt Q3T131, BMDBP00413)

Organism: Bos taurus
Type: enzyme
EC: 2.1.1.64, 2.1.1.-, 2.1.1.114
General function: Coenzyme transport and metabolism
Specific function: O-methyltransferase that catalyzes the 2 O-methylation steps in the ubiquinone biosynthetic pathway.

Associated metabolites
S-Adenosylhomocysteine; 3-Hexaprenyl-4,5-Dihydroxybenzoic acid; S-Adenosylmethionine

Pathways
Cofactor biosynthesis; Ubiquinone Biosynthesis (SMP0087215)